Caption: (A) The serotonin synthesis (5-HT) pathway and kynurenine pathway in tryptophan metabolism. The structure in blue indicates the compounds that were significantly changed in the CUMS group. (B) The results of Western blot analysis of DDC and IDO in the rat’s hippocampus. Each measure was performed with three replicates and was expressed as the mean ± SEM (*p<0.05, **p<0.01).
Paper: Integration of 1H NMR and UPLC-Q-TOF/MS for a Comprehensive Urinary Metabonomics Study on a Rat Model of Depression Induced by Chronic Unpredictable Mild Stress. Hong-mei Jia, et al. PLoS One. 2013;8(5):e63624. PMC3656962, F4
Pathway figure: Integration of 1H NMR and UPLC-Q-TOF/MS for a Comprehensive Urinary Metabonomics Study on a Rat Model of Depression Induced by Chronic Unpredictable Mild Stress
